# CCND2-CDK6 complex

Organism: Homo sapiens
Source: CORUM
Cell line: SaOS-2 cells; U2-OS cells
Purification: coimmunoprecipitation; far western blotting; fluorescence microscopy
Reference: PMID 9447971

Endogenous D-type cyclins, acting with cdk4/6, are able to phosphorylate pRb only partially, a process that is likely to be completed by cyclin E-cdk2 complexes.

Subunits (2):
- CDK6 (cyclin dependent kinase 6): Cyclin-dependent kinase 6
- CCND2 (cyclin D2): G1/S-specific cyclin-D2

Functions: mitotic cell cycle; nucleus; protein phosphorylation; cyclin D2-CDK6 complex
